# Uridine phosphorylase 2 (UPP2, UniProt O95045)

Organism: Homo sapiens
EC: 2.4.2.3

## Function
Catalyzes the reversible phosphorylytic cleavage of uridine and deoxyuridine to uracil and ribose- or deoxyribose-1-phosphate. The produced molecules are then utilized as carbon and energy sources or in the rescue of pyrimidine bases for nucleotide synthesis. Shows substrate specificity and accept uridine, deoxyuridine, and thymidine as well as the two pyrimidine nucleoside analogs 5-fluorouridine and 5-fluoro-2(')-deoxyuridine as substrates.

## Reactions catalysed
Uridine + Phosphate => Uracil + Ribose 1-phosphate
Fluorouracil + Ribose 1-phosphate <=> 5-Fluorouridine + Phosphate